# isethionate sulfite-lyase
KEGG ortholog K25261
Symbol: islA
EC: 4.4.1.38

## Reactions catalysed
  2-Hydroxyethanesulfonate <=> Acetaldehyde + Sulfite (R12763)

## Pathways
  Taurine and hypotaurine metabolism (map00430)
  Metabolic pathways (map01100)

## Functional classification
  Enzymes > 4. Lyases > 4.4  Carbon-sulfur lyases > 4.4.1  Carbon-sulfur lyases (only sub-subclass identified to date) > 4.4.1.38  isethionate sulfite-lyase

## Cross-references
  COG: COG1882

## References
  Xing M et al. Radical-mediated C-S bond cleavage in C2 sulfonate degradation by anaerobic bacteria. Nat Commun 10:1609 (2019) doi:10.1038/s41467-019-09618-8
